Reaction: sucrose + beta-D-galactose = raffinose + H2O
Mass and charge balanced.
Compounds:
- sucrose (MNXM1104180; chebi:17992), C12H22O11, charge 0, SMILES OC[C@H]1O[C@@](CO)(O[C@H]2O[C@H](CO)[C@@H](O)[C@H](O)[C@H]2O)[C@@H](O)[C@@H]1O
- beta-D-galactose (MNXM112; chebi:27667), C6H12O6, charge 0, SMILES OC[C@H]1O[C@@H](O)[C@H](O)[C@@H](O)[C@H]1O
- raffinose (MNXM1108339; chebi:16634), C18H32O16, charge 0, SMILES OC[C@H]1O[C@H](OC[C@H]2O[C@H](O[C@]3(CO)O[C@H](CO)[C@@H](O)[C@@H]3O)[C@H](O)[C@@H](O)[C@@H]2O)[C@H](O)[C@@H](O)[C@H]1O
- H2O (WATER; mnx:WATER), H2O, charge 0, SMILES [H]O[H]

The same reaction in each source database:
- ModelSEED: H2O + Melitose = Sucrose + beta D-Galactose

Names: Raffinose galactohydrolase; R01103; rxn626_v; alpha-galactosidase
EC numbers: 3.2.1.22 (alpha-galactosidase)
Source identifiers: ModelSEED rxn15140, ModelSEED rxn32940
MetaNetX MNXR173158
